sucA regulon
Ralstonia pickettii 12J, RegPrecise 3

Biological process: Tricarboxylic acid cycle
Regulator family: RF01070
Regulog: sucA - Ralstonia
Regulator type: RNA regulatory element
Size: 3 genes in 1 operons
Method: comparative genomics reconstruction; positions are relative to the first gene's start codon

Regulated operons:
Operon sucA-sucB-lpdA
  Element: TGCGATCCGCTAACC... at -86 (score 78.3)
  sucA (Rpic_1097): 2-oxoglutarate dehydrogenase E1 component (EC 1.2.4.2)
  sucB (Rpic_1098): Dihydrolipoamide succinyltransferase component (E2) of 2-oxoglutarate dehydrogenase complex (EC 2.3.1.61)
  lpdA (Rpic_1099): Dihydrolipoamide dehydrogenase of 2-oxoglutarate dehydrogenase (EC 1.8.1.4)
